JWS Online model lavrentovich1


The SBML for this model was obtained from the BioModels database (BioModels ID: BIOMD0000000184) Biomodels notes: The plot corresponds to Fig 3 of the paper. Result obtained using MathSBML. JWS Online curation: This model was curated by reproducing the figures as described in the BioModels Notes. No additional changes were made.

A mathematical model of spontaneous calcium(II) oscillations in astrocytes.

  • Maxim Lavrentovich
  • Sheryl Hemkin
J. Theor. Biol. 2008; 251 (4): 553-560
Abstract
Astrocytes exhibit oscillations and waves of Ca2+ ions within their cytosol and it appears that this behavior helps facilitate the astrocyte's interaction with its environment, including its neighboring neurons. Often changes in the oscillatory behavior are initiated by an external stimulus such as glutamate, recently however, it has been observed that oscillations are also initiated spontaneously. We propose here a mathematical model of how spontaneous Ca2+ oscillations arise in astrocytes. This model uses the calcium-induced calcium release and inositol cross-coupling mechanisms coupled with a receptor-independent method for producing inositol (1,4,5)-trisphosphate as the heart of the model. By computationally mimicking experimental constraints we have found that this model provides results that are qualitatively similar to experiment.

1e-06 mole
1e-06 mole litre^(-1.0)
1e-06 mole litre^(-1.0) second^(-1.0)
1.0 second^(-1.0)
1.0 dimensionless
Compartments (id, dimensions, size)
ER Endoplasmic Reticulum 3.0 1.0
compartment Cytoplasm 3.0 1.0
Species (id, initial quantity, compartment)
X Cytoplasmic Calcium 0.1 compartment (Cytoplasm)
Y Calcium in ER 1.5 ER (Endoplasmic Reticulum)
Z IP3 0.1 compartment (Cytoplasm)

Reactions (id, equation, then rate law)
R1 vin ∅ > X

compartment * vin
R2 Calcium export from cell X > ∅

compartment * kout * X
R3 CICR Y > X

ER * 4 * vM3 * pow(k_CaA, n) * (pow(X, n) / ((pow(X, n) + pow(k_CaA, n)) * (pow(X, n) + pow(k_CaI, n)))) * (pow(Z, m) / (pow(Z, m) + pow(kip3, m))) * (Y - X)
R4 serca X > Y

compartment * vM2 * pow(X, 2) / (pow(X, 2) + pow(k2, 2))
R5 Leak flux Y > X

ER * kf * (Y - X)
R6 PLC ∅ > Z

compartment * vp * pow(X, 2) / (pow(X, 2) + pow(kp, 2))
R7 IP3 degradation Z > ∅

compartment * kdeg * Z

Global parameters

Id Value
k2 0.1 uM
k_CaA 0.15 uM
k_CaI 0.15 uM
kdeg 0.08 sec_1
kf 0.5 sec_1
kip3 0.1 uM
kout 0.5 sec_1
kp 0.3 uM
m 2.2 dimensionless
n 2.02 dimensionless
vM2 15.0 uM_sec_1
vM3 40.0 sec_1
vin 0.05 uM_sec_1
vp 0.05 uM_sec_1

Local parameters

Id Value Reaction

Assignment rules

Rate rules

Algebraic rules

Trigger Assignments